Subunit: TRPC6
Organism: Homo sapiens

Complexes listed under this subunit:
- TRPC6 x4 [PDB; PDB:7a6u, PDB:5yx9, PDB:7dxf, PDB:6uza, PDB:7dxg, PDB:6uz8]